SynGO synapse annotation of Ptprs
Organism: Rattus norvegicus
Type: Gene Ontology causal activity model
Rationale: Splice inserts in the Ig domains of LAR, PTPδ, and PTPσ differentially regulate SALM5 binding. LAR-RPTPs mediate SALM5-dependent presynaptic differentiation.. Experimental description: Materials and Methods Mixed-culture assay Briefly, primary hippocampal neuron cultures at DIV 9/10 prepared from E18-19 rat hippocampi were cocultured with HEK293T cells. DNA constructs and antibodies For Myc tagging of SALMs, the epitope was inserted between aa 16 and 17 of mouse SALM3 and aa 19 and 20 of mouse SALM5, respectively, in pGW1 (British Biotechnology). The Myc epitope of SALM5-Ecto-pDis was replaced with stop codon to generate N-terminally HA-tagged soluble SALM5-Ecto. For LAR-IgFN14-Fc, Ig1-3 + FN1-4 of LAR (aa 1-699) were subcloned into pFc-N1 (modified pEGFP-N1 in which EGFP was replaced with human Fc). The following LAR-RPTP deletion variants were subcloned into pDisplay (Invitrogen): human LAR-Ig (aa 17-308), human LAR-Ig-A-B+ and LAR-Ig- A+B+ (aa 30-318), human PTPδ-Ig (aa 21-309), human PTPσ-Ig (aa 30-318). For LAR-Ig-Fc, the signal peptide of Ig-kappa and the Ig domains of LAR were subcloned into pFc-N1. Myc-SALM5 deletion variants were subcloned region into GW1: Myc-SALM5-ΔLRR (Δaa 20-285), Myc-SALM5-ΔIg (Δaa 299-364), Myc-SALM5-ΔFNIII (Δaa 408-495). Splice variants of the Ig domains of LAR-RPTPs were subcloned into pDisplay. Full-length mouse PTPσ, PTPδ, and LAR have been previously described: PTPσ-A-B--CFP, PTPσ-A+B--CFP, PTPσ-A-B+-CFP, PTPσ-A+B+-CFP33, PTPδ-A-B-, PTPδ-A+B-, PTPδ-A-B+, PTPδ-A+B+, LAR- A-B-, LAR- A+B-, LAR- A-B+, and LAR- A+B+ in pcDNA3 vector.
Gene products: Ptprs

Annotated activities:
1. activity of Ptprs [PMID 27225731]
   part of: synaptic membrane adhesion (occurs in hippocampal formation) [PMID 27225731]